A biochemical reaction

## Equation
Dimethylallyl diphosphate + Brevianamide F <=> Diphosphate + Deoxybrevianamide E

## Compounds
  Diphosphate (C00013, H4P2O7)
  Dimethylallyl diphosphate (C00235, C5H12O7P2)
  Brevianamide F (C20563, C16H17N3O2)
  Deoxybrevianamide E (C20636, C21H25N3O2)

## Substrate-product pairs
  Brevianamide F / Deoxybrevianamide E (RC03081)

This reaction is dimethylallyl-diphosphate:brevianamide-F tert-dimethylallyl-C-2-transferase.
KEGG reaction R10456

## Enzymes
  brevianamide F prenyltransferase (deoxybrevianamide E-forming) (EC 2.5.1.109)

## Cross-references
  RHEA: 35946
